Organism: Homo sapiens
Category: Metabolite Pathway / Drug Action

Summary
Ketotifen is an H1-antihistamine. H1-antihistamines interfere with the agonist action of histamine at the H1 receptor and are administered to attenuate inflammatory process in order to treat conditions such as allergic rhinitis, allergic conjunctivitis, and urticaria. H1-antihistamines act on H1 receptors in T-cells to inhibit the immune response, in blood vessels to constrict dilated blood vessels, and in smooth muscles of lungs and intestines to relax those muscles. H1-antihistamines interfere with the agonist action of histamine at the H1 receptor and are administered to attenuate inflammatory process in order to treat conditions such as allergic rhinitis, allergic conjunctivitis, and urticaria. Reducing the activity of the NF-κB immune response transcription factor through the phospholipase C and the phosphatidylinositol (PIP2) signalling pathways also decreases antigen presentation and the expression of pro-inflammatory cytokines, cell adhesion molecules, and chemotactic factors. Furthermore, lowering calcium ion concentration leads to increased mast cell stability which reduces further histamine release. First-generation antihistamines readily cross the blood-brain barrier and cause sedation and other adverse central nervous system (CNS) effects (e.g. nervousness and insomnia). Second-generation antihistamines are more selective for H1-receptors of the peripheral nervous system (PNS) and do not cross the blood-brain barrier. Consequently, these newer drugs elicit fewer adverse drug reactions.

Proteins
Nuclear factor NF-kappa-B p105 subunit (NFKB1, P19838); Inositol 1,4,5-trisphosphate receptor type 1 (ITPR1, Q14643); Protein kinase C alpha type (PRKCA, P17252); Voltage-dependent P/Q-type calcium channel subunit alpha-1A (CACNA1A, O00555); Voltage-dependent L-type calcium channel subunit beta-1 (CACNB1, Q02641); Voltage-dependent calcium channel subunit alpha-2/delta-2 (CACNA2D2, Q9NY47); Histamine H1 receptor (HRH1, P35367); Phospholipase

Genes in the diagram
PRKCB, GNAQ, PLCB1

Compounds and other labels in the diagram
Antigen; Calcium; diacylglycerol; Histamine; Inhibition; Inositol 1,4,5-trisphosphate; Ketotifen; Phosphatidylinositol 4,5-bisphosphate; Protein

References
PMID 22035879, PMID 7913608, PMID 2174351, PMID 31869110, PMID 11118617, PMID 10760467, PMID 9628581, PMID 7945203, PMID 7852357, PMID 7500840, PMID 11176968, PMID 10049321, PMID 8898206, PMID 1385409, PMID 1309651, PMID 7916667, PMID 9880589, PMID 10766861, PMID 10762351

Pathway: Ketotifen H1-Antihistamine Immune Response Action Pathway (SMP0175083, PW176770)